Organism: Bradyrhizobium diazoefficiens (strain JCM 10833 / BCRC 13528 / IAM 13628 / NBRC 14792 / USDA 110)

Sub-pathway: dinitrogen from nitrate
Step 4 of 4: Nitrous-oxide reductase, gene nosZ (blr0315), UniProt Q89XJ6, EC 1.7.2.4
  N2 + 2 Fe(III)-[cytochrome c] + H2O = nitrous oxide + 2 Fe(II)-[cytochrome c] + 2 H(+) [RHEA:43108]
  Cofactors: binuclear copper center (CuA), [4Cu-S] cluster, Ca(2+)
  Location: Periplasm
  Function: Nitrous-oxide reductase is part of a bacterial respiratory system which is activated under anaerobic conditions in the presence of nitrate or nitrous oxide.

Pathway: nitrate reduction (denitrification) (nitrogen metabolism) in Bradyrhizobium diazoefficiens (strain JCM 10833 / BCRC 13528 / IAM 13628 / NBRC 14792 / USDA 110).
